PPP3R2: pathway-derived functional interactions
Reactome functional interaction network. Organism: Homo sapiens.

PPP3R2 acts on [catalysis] NFATC1, NFATC2, NFATC3, NFATC4.